MNXR201773: reaction in the MetaNetX namespace

Reaction: S-adenosyl-L-homocysteine (MNXM1102167) + 1,6-dimethoxyphenazine N(5),N(10)-dioxide (MNXM1377728) = S-adenosyl-L-methionine (MNXM1363767) + 1-hydroxy-6-methoxyphenazine N(5),N(10)-dioxide (MNXM1377727)
Mass and charge balanced.
Compounds:
- S-adenosyl-L-homocysteine (MNXM1102167; chebi:57856), C14H20N6O5S, charge 0, SMILES NC1=NC=NC2=C1N=CN2[C@@H]1O[C@H](CSCC[C@H]([NH3+])C(=O)[O-])[C@@H](O)[C@H]1O
- 1,6-dimethoxyphenazine N(5),N(10)-dioxide (MNXM1377728; chebi:192374), C14H12N2O4, charge 0, SMILES COC1=CC=CC2=C1[N+]([O-])=C1C=CC=C(OC)C1=[N+]2[O-]
- S-adenosyl-L-methionine (MNXM1363767; chebi:59789), C15H23N6O5S, charge 1, SMILES C[S+](CC[C@H]([NH3+])C(=O)[O-])C[C@H]1O[C@@H](N2C=NC3=C2N=CN=C3N)[C@H](O)[C@@H]1O
- 1-hydroxy-6-methoxyphenazine N(5),N(10)-dioxide (MNXM1377727; chebi:192373), C13H9N2O4, charge -1, SMILES COC1=CC=CC2=C1[N+]([O-])=C1C=CC=C([O-])C1=[N+]2[O-]

The same reaction in each source database:
- Rhea 72643: 1-hydroxy-6-methoxyphenazine N(5),N(10)-dioxide + S-adenosyl-L-methionine = 1,6-dimethoxyphenazine N(5),N(10)-dioxide + S-adenosyl-L-homocysteine
